# beta-1,2-mannosidase
EC 3.2.1.197
Class: Hydrolases > Glycosylases > Glycosidases, i.e. enzymes that hydrolyse O- and S-glycosyl compounds
Systematic name: beta-1,2-D-mannoside mannohydrolase

[Reaction]
  beta-D-mannopyranosyl-(1->2)-beta-D-mannopyranosyl-(1->2)-D-mannopyranose + H2O = beta-D-mannopyranosyl-(1->2)-D-mannopyranose + alpha-D-mannopyranose

[Reactions in KEGG]
  beta-1,2-Mannotriose + H2O <=> beta-1,2-Mannobiose + alpha-D-Mannose (R11544)

[Substrates]
  beta-D-mannopyranosyl-(1->2)-beta-D-mannopyranosyl-(1->2)-D-mannopyranose; H2O

[Products]
  beta-D-mannopyranosyl-(1->2)-D-mannopyranose; alpha-D-mannopyranose

[Comment]
  The enzyme, characterized from multiple bacterial species, catalyses the hydrolysis of terminal, non-reducing D-mannose residues from beta-1,2-mannotriose and beta-1,2-mannobiose. The mechanism involves anomeric inversion, resulting in the release of alpha-D-mannopyranose. Activity with beta-1,2-mannotriose or higher oligosaccharides is higher than that with beta-1,2-mannobiose.

[Orthologs]
  beta-1,2-mannosidase (K21065)

[History]
  EC 3.2.1.197 created 2016

[References]
  Cuskin F et al. The GH130 Family of Mannoside Phosphorylases Contains Glycoside Hydrolases That Target beta-1,2-Mannosidic Linkages in Candida Mannan. J Biol Chem 290:25023-33 (2015) PMID:26286752
  Nihira T et al. An inverting beta-1,2-mannosidase belonging to glycoside hydrolase family 130 from Dyadobacter fermentans. FEBS Lett 589:3604-10 (2015) PMID:26476324
